(E)-N1-((6-chloro-3-pyridyl)methyl)-N2-cyano-N1-methylacetamidine
Rattus norvegicus, Comparative Toxicogenomics Database, MeSH C508214

Interactions in context:
- (E)-N1-((6-chloro-3-pyridyl)methyl)-N2-cyano-N1-methylacetamidine promotes the reaction [NGF protein results in increased expression of CAMK2A mRNA] (PMID 28385489)
- (E)-N1-((6-chloro-3-pyridyl)methyl)-N2-cyano-N1-methylacetamidine promotes the reaction [NGF protein results in increased expression of GAP43 mRNA] (PMID 28385489)
